Enzymatic chokepoints and synergistic drug targets in the sterol biosynthesis pathway of Naegleria fowleri
Enzymatic chokepoints and synergistic drug targets in the sterol biosynthesis pathway of Naegleria fowleri. Wenxu Zhou, et al. PLoS Pathog. 2018 Sep;14(9):e1007245. PMC6136796, F1

The pathway is reconstituted based on the metabolites observed in the untreated N. fowleri (shown in bold) and treated with the CYP51 (shown in green), SMT (in blue) and ERG2 (in dark red) inhibitors. Metabolites not observed in the wild-type N. fowleri are depicted in thin lines. The cholesterol arm of the pathway is highlighted by the yellow-green background, the ergosterol arm is highlighted by the blue background. Enclosed in frame are potential SMT substrates. Enzymes interrogated in these studies are labeled in colors corresponding to the accumulating metabolites. Numbering of atoms in sterol molecule is adapted from Nes and Venkatramesh, 1994.[] Sterol labelling is as in . ERG enzyme nomenclature is according to the convention for S. cerevisiae.

Candidate Homo sapiens genes, from OCR of the figure and alias matching: KCNH6, ERG, CYP51A1, MSMO1
